MIR519A2 (Homo sapiens): relations recorded in Comparative Toxicogenomics Database

MIR519A2 is affected by benzo[a]pyrene [PMID 27901495]; chromium(6+) [PMID 35101437].